MNXR176461: RXN-12600.c

Reaction: ent-kaur-15-en-17-oate + O2 + NADPH = ent-kaur-15-en-19-al-17-oate + NADP(+) + H2O
Not balanced or not checked.
Compounds:
- ent-kaur-15-en-17-oate (MNXM1365609; seedM:cpd23925), C20H29O2, charge -1, SMILES CC1(C)CCCC2(C)C1CCC13C=C(C(=O)[O-])C(CCC12)C3
- O2 (MNXM735438; chebi:15379), O2, charge 0, SMILES O=O
- NADPH (MNXM738702; chebi:57783), C21H26N7O17P3, charge -4, SMILES NC(=O)C1=CN([C@@H]2O[C@H](COP(=O)([O-])OP(=O)([O-])OC[C@H]3O[C@@H](N4C=NC5=C4N=CN=C5N)[C@H](OP(=O)([O-])[O-])[C@@H]3O)[C@@H](O)[C@H]2O)C=CC1
- ent-kaur-15-en-19-al-17-oate (MNXM1365613; seedM:cpd23927), C20H27O3, charge -1, SMILES C[C@@]12CCC[C@@](C)(C=O)C1CC[C@]13C=C(C(=O)[O-])[C@H](CCC12)C3
- NADP(+) (MNXM5; chebi:58349), C21H25N7O17P3, charge -3, SMILES NC(=O)C1=CC=C[N+]([C@@H]2O[C@H](COP(=O)([O-])OP(=O)([O-])OC[C@H]3O[C@@H](N4C=NC5=C4N=CN=C5N)[C@H](OP(=O)([O-])[O-])[C@@H]3O)[C@@H](O)[C@H]2O)=C1
- H2O (WATER; mnx:WATER), H2O, charge 0, SMILES [H]O[H]
EC numbers: 1.14.13.-

The same reaction in each source database:
- ModelSEED rxn23035 (RXN-12600.c): NADPH + O2 + ent-kaur-15-en-17-oate = H2O + NADP + H+ + ent-kaur-15-en-19-al-17-oate
